Reaction class: C3b-C6a:N3a+*+*-*+O6a+O6a:C1b-C1b
KEGG reaction class RC00315 (atom-type changes at the reaction centre, the different atoms and the matched atoms)

[Substrate-product pairs]
* L-Aspartate / 3-Cyano-L-alanine
* beta-Alanine / 3-Aminopropiononitrile
* Indole-3-acetate / 3-Indoleacetonitrile
* 4-Chlorophenylacetate / 4-Chlorophenylacetonitrile
* Phenylacetic acid / Phenylacetonitrile

[Reactions]
* 3-Cyano-L-alanine + 2 H2O <=> L-Aspartate + Ammonia (R00486)
* beta-Alanine + Ammonia <=> 3-Aminopropiononitrile + 2 H2O (R00917)
* 3-Indoleacetonitrile + 2 H2O <=> Indole-3-acetate + Ammonia (R03093)
* 4-Chlorophenylacetonitrile + 2 H2O <=> 4-Chlorophenylacetate + Ammonia (R04140)
* Phenylacetonitrile + 2 H2O <=> Phenylacetic acid + Ammonia (R07855)

[Pathways]
* Tryptophan metabolism (rn00380)
* Cyanoamino acid metabolism (rn00460)
* Styrene degradation (rn00643)
* Metabolic pathways (rn01100)
* Biosynthesis of secondary metabolites (rn01110)
* Microbial metabolism in diverse environments (rn01120)

[Orthologs]
* nitrilase [EC:3.5.5.1] (K01501)
* beta-cyano-L-alanine hydratase/nitrilase [EC:3.5.5.4 4.2.1.65] (K13035)
